Complex: AIP4-DTX3L complex
Species: Homo sapiens
Database: CORUM
Description: DTX3L interacts directly with AIP4 (ITCH) upon CXCR4 activation on early endosomes (PMID:24790097).
Functions: early endosome; endosomal transport; protein ubiquitination
Cell line: HeLa cells
Purification: anti bait coimmunoprecipitation
Reference: PMID 24790097

Subunits (2):
- DTX3L (deltex E3 ubiquitin ligase 3L): E3 ubiquitin-protein ligase DTX3L
- ITCH (itchy E3 ubiquitin protein ligase): E3 ubiquitin-protein ligase Itchy homolog
